a holo-[valyl-carrier protein] (cpd48771) in ModelSEED biochemistry

formula C14H26N3O8PR2S, charge 0; SMILES *[NH2+][C@@H](COP(=O)([O-])OCC(C)(C)[C@@H](O)C(=O)NCCC(=O)NCCS)C(*)=O

MetaCyc Holo-Valyl-Carrier-Proteins

Formed in:
- 2 D-Hiv-D-Val-L-Lac-L-Val-[valyl-carrier protein] + D-Hiv-D-Val-L-Lac-L-Val-[thioesterase domain] <=> 2 a holo-[valyl-carrier protein] + (D-Hiv-D-Val-L-Lac-L-Val)3-[thioesterase domain] (rxn57590)
- D-Hiv-D-Val-L-Lac-L-Val-[valyl-carrier protein] + a terminal thioesterase domain <=> a holo-[valyl-carrier protein] + D-Hiv-D-Val-L-Lac-L-Val-[thioesterase domain] (rxn58206)
- a D-valyl-[valyl-carrier protein] + an L-valyl-[valyl-carrier protein] + a (2R)-2-hydroxy-3-methylbutanoyl-[3-methyl-2-oxobutanoyl-carrier protein] + an S-lactoyl-[pyruvoyl-carrier protein] <=> 2 H+ + a holo-[3-methyl-2-oxobutanoyl-carrier protein] + a holo-[pyruvoyl-carrier protein] + a holo-[valyl-carrier protein] + D-Hiv-D-Val-L-Lac-L-Val-[valyl-carrier protein] (rxn58841)
Consumed in:
- (L-valyl)adenylate + a holo-[valyl-carrier protein] <=> AMP + H+ + an L-valyl-[valyl-carrier protein] (rxn57481)
- ATP + L-Valine + a holo-[valyl-carrier protein] <=> PPi + AMP + a D-valyl-[valyl-carrier protein] (rxn58291)
- ATP + L-Valine + a holo-[valyl-carrier protein] <=> PPi + AMP + an L-valyl-[valyl-carrier protein] (rxn58353)